# NikR regulon

Organism: Helicobacter pylori G27
Source: CollecTF

Repressed targets (1):
- HPG27_401: site TCGCATTTTAATGTAACTTATAAGA at NC_011333.1:430536-430560, DNAse footprinting, Multiple sequence alignment (MSA), Primer Extension assay, Western blot (quantitative) expression analysis, PMID 16267295; site CATTATTATTGTATAATAATATTC at NC_011333.1:430442-430465, DNAse footprinting, Multiple sequence alignment (MSA), Primer Extension assay, Western blot (quantitative) expression analysis, PMID 16267295

Regulator gene: B5Z8Y5
